CDK5 (cyclin dependent kinase 5)
Homo sapiens, PhosphoSitePlus kinase-substrate dataset

Notation: residue and position, then seven residues on each side, with modifiable residues in lower case

Substrates (100):
- ACSS2 (acyl-CoA synthetase short chain family member 2): S267 MGDstsQsPPIkRSC in AMP-binding (in vivo and in vitro)
- ADD1 (adducin 1): T724 KKKKKFRtPsFLKKs (in vivo and in vitro)
- ADD2 (adducin 2): S604 APAsPVQsPAKEAEt (in vivo); S617 EtKsPLVsPsKsLEE (in vivo); S701 PEGsPsKsPsKKKKK (in vivo)
- AGAP2 (ArfGAP with GTPase domain, ankyrin repeat and PH domain 2): S249 ACKSLPSsPSHSAAS (in vitro); S279 YSSSLPSsPNVGHRE (in vivo and in vitro)
- AMFR (autocrine motility factor receptor): S516 sIRPALNsPVERPss (in vivo and in vitro)
- AMPH (amphiphysin): S285 NHTLAPAsPAPARPR (in vitro); S272 EEPsPLPsPTAsPNH (in vitro); S276 PLPsPTAsPNHTLAP (in vitro)
- APEX1 (apurinic/apyrimidinic endodeoxyribonuclease 1): T233 NKkNAGFtPQERQGF in Exo_endo_phos (in vivo)
- APP (amyloid beta precursor protein): T668 VEVDAAVtPEERHLs in APP_amyloid (in vivo); T668 VEVDAAVtPEERHLs in APP_amyloid (in vitro, rat kinase)
- AR (androgen receptor): S310 TEDTAEysPFKGGYT in Androgen_recep (in vivo and in vitro); S83 QQQQQETsPRQQQQQ in Androgen_recep (in vitro)
- ATM (ATM serine/threonine kinase): S794 LSNCTKKsPNKIASG (in vivo and in vitro)
- AXIN1 (axin 1): T481 HVQRVLRtPGRQsPG in Axin_b-cat_bind (in vitro)
- BACE1 (beta-secretase 1): T252 YTGSLWYtPIRREWY in Asp (in vivo and in vitro)
- BAG3 (BAG cochaperone 3): S291 stPLHsPsPIRVHTV (in vivo)
- BIN1 (bridging integrator 1): T348 VPPPPKHtPSKEVKQ (in vitro)
- CCDC88A (coiled-coil and HOOK domain protein 88A): S1675 HHKIKtGsPGsEVVT (in vivo and in vitro)
- CDK5 (cyclin dependent kinase 5): S47 DDEGVPssALREICL in Pkinase (in vivo and in vitro)
- CDK5R1 (cyclin dependent kinase 5 regulatory subunit 1): T138 PAVTSAGtPKRVIVQ in CDK5_activator (in vivo and in vitro); S8 MGTVLSLsPSYRKAT (in vivo and in vitro); T138 PAVTSAGtPKRVIVQ in CDK5_activator (in vivo, mouse kinase); S8 MGTVLSLsPSYRKAT (in vivo, mouse kinase)
- CDK5R2 (cyclin dependent kinase 5 regulatory subunit 2): S173 APPVPGGsPRRVIVQ in CDK5_activator (in vivo, mouse kinase); S8 MGTVLSLsPASSAKG (in vivo, mouse kinase); T84 KKGSKKVtPKPASTG (in vivo, mouse kinase)
- CLASP2 (cytoplasmic linker associated protein 2): S541 REssRDTsPVRSFQP (in vitro)
- CLOCK (clock circadian regulator): T451 AVsDPSStPTKIPTD (in vivo and in vitro); T461 KIPTDTstPPRQHLP (in vivo and in vitro)
- CRMP1 (collapsin response mediator protein 1): T509 PVyEVPAtPKyAtPA (in vivo and in vitro); S522 PAPsAKssPsKHQPP (in vitro); T509 PVyEVPAtPKyAtPA (in vivo, mouse kinase); S522 PAPsAKssPsKHQPP (in vivo, mouse kinase)
- CTNNB1 (catenin beta 1): S246 ALVKMLGsPVDSVLF in Arm (in vitro); S191 sRHAIMRsPQMVsAI (in vitro)
- DBN1 (drebrin 1): S142 NGLARLssPVLHRLR (in vivo and in vitro); S142 NGLARLSsPVLHRLR (in vivo and in vitro); S342 SSSSSSSsPPRTPFP (in vivo and in vitro)
- DCX (doublecortin): S28 SRMNGLPsPtHSAHC (in vivo)
- DDHD1 (DDHD domain containing 1): S11 PGrGsPRsPEHNGRG (in vitro); S727 TIPsPVtsPVLSRRH in DDHD (in vitro)
- DLC1 (DLC1 Rho GTPase activating protein): S642 DSFGSLPsPKELSSF (in vivo and in vitro); S946 SVSPCPSsPKQIHLD (in vivo and in vitro); S557 LEEFDVFsPKQDLVP (in vivo and in vitro); S859 RRENsSDsPKELKRR (in vivo and in vitro)
- DNM1 (dynamin 1): T780 RsPtssPtPQRRAPA (in vitro)
- DNM1L (dynamin 1L): S616 PIPIMPAsPQKGHAV (in vivo)
- DNMT1 (DNA methyltransferase 1): S154 AkPEPsPsPRITRkS (in vivo and in vitro)
- DPYSL2 (dihydropyrimidinase like 2): S27 FKNLGsGsPKPRQKF (in vivo); S627 PASsAKTsPAKQQAP (in vivo); S522 PAssAktsPAkQQAP (in vivo and in vitro)
- DPYSL3 (dihydropyrimidinase like 3): S522 PAGsArGsPtRPNPP (in vitro)
- DRD2 (dopamine receptor D2): S321 GLHSTPDsPAkPEKN in 7tm_1 (in vivo); S321 GLHSTPDsPAkPEKN in 7tm_1 (in vitro, mouse kinase)
- EFHD2 (EF-hand domain family member D2): S74 QGIGEPQsPsRRVFN (in vivo and in vitro)
- ELAVL1 (ELAV like RNA binding protein 1): S202 LLsQLyHsPArrFGG (in vivo and in vitro)
- EPRS1 (glutamyl-prolyl-tRNA synthetase 1): S886 LsQssDssPtRNsEP (in vivo and in vitro); S999 NQGGGLsssGAGEGQ (in vitro)
- FBXO22 (F-box protein 22): S162 VTPMGsGsNRPQEIE (in vivo); S160 IVVTPMGsGsNRPQE (in vivo)
- FOXO1 (forkhead box O1): S249 EGGkSGksPrRrAAs (in vivo)
- FZR1 (fizzy and cell division cycle 20 related 1): S163 kSQKLLRsPRKPTRK (in vitro); T121 DRRLQPstPEKkGLF (in vitro); S40 PAssPVssPsKHGDR (in vitro); S163 kSQKLLRsPRKPTRK (in vivo, rat kinase); T121 DRRLQPstPEKkGLF (in vivo, rat kinase); S40 PAssPVssPsKHGDR (in vivo, rat kinase)
- HDAC5 (histone deacetylase 5): S279 KVAERRssPLLRRKD (in vivo and in vitro)
- HIF1A (hypoxia inducible factor 1 subunit alpha): S687 TEksHPRsPNVLsVA (in vivo and in vitro)
- HSP90AA1 (heat shock protein 90 alpha family class A member 1): S595 VsNRLVTsPCCIVts in HSP90 (in vivo and in vitro)
- HTR1A (5-hydroxytryptamine receptor 1A): T314 LPSEAGPtPCAPASF in 7tm_1 (in vivo)
- HTR6 (5-hydroxytryptamine receptor 6): S350 ERQAsLAsPSLRTSH (in vivo)
- HTRA2 (HtrA serine peptidase 2): S400 IHkVILGsPAHRAGL in PDZ_6; Peptidase_M50 (in vivo and in vitro)
- HTT (huntingtin): S432 AGGGssCsPVLsRKQ (in vivo and in vitro); S1179 LtNPPsLsPIRRKGK (in vivo and in vitro); S1199 EQAsVPLsPKKGSEA (in vivo and in vitro)
- KCNAB2 (potassium voltage-gated channel subfamily A regulatory beta subunit 2): S31 IystrYGsPKRQLQF (in vivo)
- KCNQ2 (potassium voltage-gated channel subfamily Q member 2): S446 ADQSLEDsPSKVPKS in KCNQ_channel (in vitro); S427 VAAKGKGsPQAQTVR (in vitro)
- KDR (kinase insert domain receptor): S229 RIYDVVLsPSHGIEL in Ig_3 (in vivo)
- LMNA (lamin A/C): S392 ErLRLsPsPtsQRsR (in vivo)
- LMTK2 (lemur tail kinase 2): S1450 LQtsKyFsPPPPARS (in vivo)
- LRRK2 (leucine rich repeat kinase 2): S1627 KHPKGIIsRRDVEKF in COR (in vivo and in vitro)
- MAP2K1 (mitogen-activated protein kinase kinase 1): T292 EtPPRPRtPGRPLss in Pkinase (in vivo and in vitro)
- MAPT (microtubule associated protein tau): T231 KKVAVVRtPPKsPss (in vitro); S199 GDRsGyssPGsPGtP (in vitro); S396 GAEIVyKsPVVsGDt (in vitro); S404 PVVsGDtsPRHLsNV (in vivo and in vitro); S262 NVKskIGstENLkHQ in Tubulin-binding (in vitro); T153 DGKtKIAtPRGAAPP (in vitro); S409 DtsPRHLsNVsstGs (in vitro); S202 sGyssPGsPGtPGsR (in vivo and in vitro); T217 sRtPsLPtPPtREPK (in vitro); S214 GsRsRtPsLPtPPtR (in vitro); T181 ktPPAPktPPssGEP (in vivo and in vitro); T212 tPGsRsRtPsLPtPP (in vitro); T205 ssPGsPGtPGsRsRt (in vivo and in vitro); S422 GsIDMVDsPQLAtLA (in vitro); S235 VVRtPPKsPssAKsR (in vivo and in vitro); T231 KKVAVVRtPPKsPss (in vivo, mouse kinase); S396 GAEIVyKsPVVsGDt (in vivo, mouse kinase); S404 PVVsGDtsPRHLsNV (in vivo, mouse kinase); S202 sGyssPGsPGtPGsR (in vivo, mouse kinase); T181 ktPPAPktPPssGEP (in vivo, mouse kinase)
- MCL1 (MCL1 apoptosis regulator, BCL2 family member): T92 EVPDVTAtPARLLFF (in vitro)
- MEF2A (myocyte enhancer factor 2A): S408 SIkSEPIsPPRDRMT (in vivo and in vitro)
- MEF2D (myocyte enhancer factor 2D): S444 SIkSEPVsPsRERsP (in vivo)
- MYC (MYC proto-oncogene, bHLH transcription factor): S77 LLPtPPLsPsRRsGL in Myc_N (in vivo)
- NDE1 (nudE neurodevelopment protein 1): T191 QKQEKPRtPMPSSVE in NUDE_C (in vivo)
- NEFL (neurofilament light chain): T21 ykRRYVEtPrVHISS in Filament_head (in vitro)
- NFAT5 (nuclear factor of activated T cells 5): T135 tVQQHPstPkRHtVL (in vivo and in vitro)
- NFE2L2 (NFE2 like bZIP transcription factor 2): T395 VKQNGPKtPVHSSGD (in vitro); S433 PEKELPVsPGHrktP (in vitro); T439 VsPGHrktPFTkDkH (in vitro)
- NOS3 (nitric oxide synthase 3): S114 RKLQGRPsPGPPAPE (in vivo and in vitro)
- NR3C1 (nuclear receptor subfamily 3 group C member 1): S226 IDENCLLsPLAGEDD in GCR (in vitro); S203 DLEFSSGsPGkEtNE in GCR (in vivo and in vitro); S211 PGkEtNEsPWRSDLL in GCR (in vivo and in vitro)
- PARP1 (poly(ADP-ribose) polymerase 1): S786 rGGsDDsskDPIDVN in PARP_reg (in vivo); S782 ySLLrGGsDDsskDP in PARP_reg (in vivo); S785 LrGGsDDsskDPIDV in PARP_reg (in vivo)
- PEBP1 (phosphatidylethanolamine binding protein 1): T42 DELGkVLtPTQVkNR in PBP (in vivo and in vitro)
- PHACTR3 (phosphatase and actin regulator 3): S318 QGRESKGsPKKRLDV (in vitro)
- PIK3C3 (phosphatidylinositol 3-kinase catalytic subunit type 3): T668 ENLDLkLtPYKVLAT (in vitro); T159 DGSEPTktPGRtssT in PI3K_C2 (in vivo and in vitro)
- PIP5K1C (phosphatidylinositol-4-phosphate 5-kinase type 1 gamma): S650 DERSWVysPLHYSAQ (in vivo and in vitro); S453 KNsSLKSsPSKKGrG (in vivo and in vitro)
- PKM (pyruvate kinase M1/2): S37 MCRLDIDsPPItARN (in vitro)
- PLA2G4A (phospholipase A2 group IVA): S505 LNTSYPLsPLSDFAT in PLA2_B (in vivo and in vitro); T268 HNPLLLLtPQkVkRY in PLA2_B (in vivo and in vitro)
- PLD2 (phospholipase D2): S134 ARFAVAYsPARDAGN in PX (in vivo)
- PMAIP1 (phorbol-12-myristate-13-acetate-induced protein 1): S13 ARKNAQPsPARAPAE in PMAIP1 (in vivo and in vitro)
- PPARG (peroxisome proliferator activated receptor gamma): S273 TGktTDKsPFVIYDM (in vitro)
- PPFIA1 (PPFI scaffold protein A1): T701 PPGsGRstPRRIPHs (in vivo and in vitro)
- PPP1CA (protein phosphatase 1 catalytic subunit alpha): T320 NPGGRPItPPRNsAK (in vivo); T320 NPGGRPItPPRNsAK (in vitro, cow kinase)
- PPP1R1A (protein phosphatase 1 regulatory inhibitor subunit 1A): S67 LKSTLAMsPRQRKKM in DARPP-32 (in vitro, cow kinase)
- PPP1R2 (protein phosphatase 1 regulatory inhibitor subunit 2): T73 MKIDEPstPyHSMMG in IPP-2 (in vitro)
- PRKN (parkin RBR E3 ubiquitin protein ligase): S131 HTDsRkDsPPAGsPA (in vivo and in vitro)
- PRNP (prion protein (Kanno blood group)): S43 SRyPGQGsPGGNRYP (in vitro)
- PSEN1 (presenilin 1): T354 HLGPHRstPEsRAAV in Presenilin (in vivo and in vitro)
- PTK2 (protein tyrosine kinase 2): S910 KLQPQEIsPPPtANL (in vitro)
- PXN (paxillin): S85 HQQPQsssPVyGsSA in Paxillin (in vitro); S244 VNQGEMSsPQRVtst in Paxillin (in vivo and in vitro)
- RB1 (RB transcriptional corepressor 1): S795 sPykFPssPLrIPGG in Rb_C (in vitro); S807 PGGNIyIsPLksPyk in Rb_C (in vitro); S811 IyIsPLksPykIsEG in Rb_C (in vitro)
- RPA2 (replication protein A2): S29 QsPGGFGsPAPsQAE (in vitro); S33 GFGsPAPsQAEkkSR (in vitro); S23 GAGGYtQsPGGFGsP (in vitro)
- RPS6KB1 (ribosomal protein S6 kinase B1): S411 SFEPKIRsPRRFIGs (in vivo); S429 PVsPVKFsPGDFWGR (in vivo and in vitro); S424 GsPRtPVsPVKFsPG (in vivo and in vitro)
- SEPTIN5 (septin 5): S17 RLVEQLLsPRTQAQr (in vivo and in vitro)
- SRC (SRC proto-oncogene, non-receptor tyrosine kinase): S75 NssDtVtsPQRAGPL (in vivo)
- STAT3 (signal transducer and activator of transcription 3): S727 NtIDLPMsPrTLDSL (in vivo and in vitro)
- STMN3 (stathmin 3): S68 PSDLsPEsPMLssPP in Stathmin (in vitro); S73 PEsPMLssPPKKkDt in Stathmin (in vitro)
- STXBP2 (syntaxin binding protein 2): T572 IGSSHILtPTRFLDD in Sec1 (in vitro)
- TLN1 (talin 1): S425 TMLEDsVsPKksTVL (in vivo and in vitro)
- TP53 (tumor protein p53): S46 AMDDLMLsPDDIEQW in TAD2 (in vivo and in vitro); S33 LPENNVLsPLPsQAM (in vitro); S20 PLsQEtFsDLWkLLP in P53_TAD (in vivo); S15 PsVEPPLsQEtFsDL in P53_TAD (in vitro)
- TPPP (tubulin polymerization promoting protein): S18 ANRtPPKsPGDPskD (in vitro); S160 GVtKAIssPtVSRLT in p25-alpha (in vitro); T14 PAKAANRtPPKsPGD (in vitro)
- TPX2 (TPX2 microtubule nucleation factor): S486 LPItVPksPAFALkN in TPX2_importin (in vivo and in vitro)
- TRIM59 (tripartite motif containing 59): S308 LIPKMKIsPkRMSCS (in vivo and in vitro)
- TRPC6 (transient receptor potential cation channel subfamily C member 6): S14 FGPRrGssPrGAAGA (in vivo and in vitro)
- USF2 (upstream transcription factor 2, c-fos interacting): S155 NPFSNGGsPAAEAVS (in vivo and in vitro); S222 APRTHPysPkIDGtR (in vivo and in vitro)
- VIM (vimentin): S56 srsLyAssPGGVyAt in Filament_head (in vivo)
- VRK3 (VRK serine/threonine kinase 3): S108 RPPtPKssPQKtRKs (in vivo and in vitro)
- XDH (xanthine dehydrogenase): T222 ELLRLKDtPRKQLRF (in vitro)
